MNXR194126: reaction in the MetaNetX namespace

Reaction: a 1,2-diacyl-sn-glycero-3-phospho-(1D-myo-inositol-3,4-bisphosphate) (MNXM1106033) + H(+) (MNXM1) + ADP (MNXM40333) = a 1,2-diacyl-sn-glycero-3-phospho-(1D-myo-inositol-3-phosphate) (MNXM1364134) + ATP (MNXM3)
Mass and charge balanced.
Compounds:
- a 1,2-diacyl-sn-glycero-3-phospho-(1D-myo-inositol-3,4-bisphosphate) (MNXM1106033; chebi:57658), C11H14O19P3*2, charge -5, SMILES [*]C(=O)OC[C@H](COP(=O)([O-])O[C@H]1[C@H](O)[C@@H](O)[C@H](OP(=O)([O-])[O-])[C@@H](OP(=O)([O-])[O-])[C@H]1O)OC([*])=O
- H(+) (MNXM1; mnx:PROTON), H, charge 1, SMILES [H+]
- ADP (MNXM40333; chebi:456216), C10H12N5O10P2, charge -3, SMILES NC1=NC=NC2=C1N=CN2[C@@H]1O[C@H](COP(=O)([O-])OP(=O)([O-])[O-])[C@@H](O)[C@H]1O
- a 1,2-diacyl-sn-glycero-3-phospho-(1D-myo-inositol-3-phosphate) (MNXM1364134; chebi:58088), C11H15O16P2*2, charge -3, SMILES [*]C(=O)OC[C@H](COP(=O)([O-])O[C@@H]1[C@H](O)[C@H](OP(=O)([O-])[O-])[C@@H](O)[C@H](O)[C@H]1O)OC([*])=O
- ATP (MNXM3; chebi:30616), C10H12N5O13P3, charge -4, SMILES NC1=NC=NC2=C1N=CN2[C@@H]1O[C@H](COP(=O)([O-])OP(=O)([O-])OP(=O)([O-])[O-])[C@@H](O)[C@H]1O

The same reaction in each source database:
- Rhea 63688: a 1,2-diacyl-sn-glycero-3-phospho-(1D-myo-inositol-3-phosphate) + ATP = a 1,2-diacyl-sn-glycero-3-phospho-(1D-myo-inositol-3,4-bisphosphate) + ADP + H(+)
